Pathway figure: Visualization of a single cell
Paper: Qualitative networks: a symbolic approach to analyze biological signaling networks. Marc A Schaub, et al. BMC Syst Biol. 2007;1:4-4. PMC1839894, F4

Caption: Visualization of a single cell. The components of the Wnt pathway are represented in red and the components of the Notch pathway in blue. The canonical Wnt pathway starts from the extracellular level of the short range signaling Wnt protein, which we represent by the Wntext variable. This short range molecule binds to the Frizzled receptor, which leads to an increase in the intracellular level of DSH. We therefore represent the interaction between these molecules by an activation from Wntext to Frizzled and then to DSH. The level of the scaffolding protein Axin is dependent on the level of DSH which acts as an inhibitor and Casein Kinase 1 α (represented by the variable Cask1α), which is assumed to be an activator. β-Catenin is phosphorylated by a complex composed, amongst others, by Axin. We separately represent the expression level of β-Catenin, β-Cateninexp. β-Catenin is activated by β-Cateninexp and inhibited by Axin. The family of downstream target genes of the canonical Wnt signaling pathway, (GT1), are transcriptionally activated by β-Catenin. The Notch pathway is based on the cell-cell interaction between the Notch receptor (whose level is represented by the variable Notch) and the ligands expressed on the membrane of the immediate neighboring cells (Ligandin). Since a successful binding between the receptor and the ligand leads to the cleavage of the intracellular part of Notch (Notch-IC) we use the minimum target function to model this interaction. We represent the level of the downstream target genes of Notch signaling as a single variable (GT2), which is activated by Notch-IC. Amongst these targets is the protein p21, which is activated by Notch-IC and inhibits Wnt. Wnt is an external variable of the cell. The downstream targets of Notch signaling activate the Jagged ligand.
